hypothetical protein (PA5458)

Organism: Pseudomonas aeruginosa PAO1
Location: Cytoplasmic Membrane
General function: lipopolysaccharide biosynthetic process, O antigen biosynthetic process, lipopolysaccharide biosynthetic process
Specific function: transferase activity, transferring acyl groups other than amino-acyl groups, acetyltransferase activity

Gene Ontology:
Function: transferase activity, transferring acyl groups other than amino-acyl groups; acetyltransferase activity
Process: lipopolysaccharide biosynthetic process; O antigen biosynthetic process; lipopolysaccharide biosynthetic process